Reaction: (9Z,12Z,15Z)-octadecatrienoate + a reduced two electron carrier + O2 = (6Z,9Z,12Z,15Z)-octadecatetraenoate + Acceptor + 2 H2O
Not balanced or not checked.
Compounds:
- (9Z,12Z,15Z)-octadecatrienoate (MNXM1108303; chebi:32387), C18H29O2, charge -1, SMILES CC/C=C\C/C=C\C/C=C\CCCCCCCC(=O)[O-]
- a reduced two electron carrier (MNXM36; metacycM:Donor-H2), H4*, charge 0, SMILES [H][*]([H])([H])[H]
- O2 (MNXM735438; chebi:15379), O2, charge 0, SMILES O=O
- (6Z,9Z,12Z,15Z)-octadecatetraenoate (MNXM5608; chebi:77222), C18H27O2, charge -1, SMILES CC/C=C\C/C=C\C/C=C\C/C=C\CCCCC(=O)[O-]
- Acceptor (MNXM8975; keggC:C00028)
- H2O (WATER; mnx:WATER), H2O, charge 0, SMILES [H]O[H]

The same reaction in each source database:
- ModelSEED: O2 + Linolenate + Donor-H2 = 2 H2O + Stearidonic acid + Acceptor

Names: RXN-8347.c

Source identifiers: ModelSEED rxn24839
MetaNetX MNXR177190
